Pathway figure: Regulatory effects on immune-related pathways induced by a group of compounds from health-strengthening herbs
Paper: Network Pharmacology to Unveil the Biological Basis of Health-Strengthening Herbal Medicine in Cancer Treatment. Jiahui Zheng, et al. Cancers (Basel). 2018 Nov;10(11):461. PMC6266222, F3
Candidate Homo sapiens genes, from OCR of the figure and alias matching: REN, ITGB2, IFNGR1, IFNGR2, ITGAL, FYN, GRB2, IFNG, B2M, HSPA1A, TAP1, TAP2, CANX, NFYC
Candidate Mus musculus genes, from OCR of the figure and alias matching: di, Itgb2, Ifngr1, Ifngr2, Itgal, Fasl, Fyn, Grb2, Ifng, Hts, nv, B2m, Hspa1a, Tap1, Tap2, Canx, Nfyc, tp

Caption: The regulatory effects on immune-related pathways induced by a group of compounds from health-strengthening herbs. The dotted lines linked the TCM compounds and the DEGs after compound treatment in the HTS2 assay. (A) The HTS2 assay results showed that compounds from health strengthening herbs upregulated the biomolecules in the NK cell mediated cytotoxic pathway. (B) The HTS2 assay results showed that compounds from health strengthening herbs upregulated the biomolecules involved in the MHC-I antigen processing and presentation pathway.
